# carboxypeptidase A6
KEGG ortholog K08782
Symbol: CPA6
EC: 3.4.17.1

Diseases:
  Febrile seizures (H00783)
  Familial epilepsy temporal lobe (ETL) (H00809)

Functional classification:
  KEGG Orthology (KO) > Brite Hierarchies > Protein families: metabolism > Peptidases and inhibitors
  Enzymes > 3. Hydrolases > 3.4  Acting on peptide bonds (peptidases) > 3.4.17  Metallocarboxypeptidases > 3.4.17.1  carboxypeptidase A
  Peptidases and inhibitors > Metallo peptidases > Family M14: carboxypeptidase A family

Genes in model organisms:
  Homo sapiens (human): CPA6
  Mus musculus (house mouse): Cpa6
  Rattus norvegicus (rat): Cpa6
  Danio rerio (zebrafish): cpa6

Cross-references:
  GO: 0004181

References:
  Wei S et al. Identification and characterization of three members of the human metallocarboxypeptidase gene family. J Biol Chem 277:14954-64 (2002) doi:10.1074/jbc.M112254200
  Lyons PJ et al. Characterization of carboxypeptidase A6, an extracellular matrix peptidase. J Biol Chem 283:7054-63 (2008) doi:10.1074/jbc.M707680200
